Organisms with evidence: Trifolium pratense, Daucus carota
Source: PlantCyc 17.0

Reaction steps:
1. 4-coumarate + coenzyme A + ATP => (E)-4-coumaroyl-CoA + AMP + pyrophosphate (EC 6.2.1.12)
   enzyme: 4-coumarate coenzyme A ligase [Lithospermum erythrorhizon], encoded by LE4CL-1; activated by Mg2+ (allosteric); evidence: PMID 8564301, 12232327. Note: 4-coumarate coenzyme A ligase (4CL) is the first enzyme involved in the conversion of 4-coumarate to 4-hydroxybenzoate, an important intermediate in the biosynthesis of quinones, general phenylpropanoid biosynthesis, and lignin biosynthesis. Two near full-length cDNAs (LE4CL-1, LE4CL-2), which encode 4-coumarate coenzyme A ligase (4CL), were cloned from a library of Lithospermum erythrorhizon. Genomic southern blot experiments suggested that there are probably three copies of LE4CL-1, whose transcription level was higher than that of LE4CL-2, in the Lithospermum erythrorhizon genome. The enzyme activity was demonstrated in cell free extracts, and was dependent on ATP, Mg2+, and coenzyme A.
   enzyme: 4-coumarate coenzyme A ligase [Arabidopsis thaliana], encoded by 4CL5 (AT3G21230)
   enzyme: 4-Coumarate:coenzyme A ligase [Sorghum bicolor], encoded by Sb04g005210.1; evidence: PMID 22313236. Note: 4-coumarate:CoA ligase (4CL) catalyzes the formation of 4-coumaroyl CoA, a precursor of monolignols. Phylogenetic analysis of the sorghum genome revealed 24 4CL(-like) proteins, five of which cluster with bona fide 4CLs from other species. Using a map-based cloning approach and analysis of two independent mutant alleles, the sorghum brown midrib2 (bmr2) locus was shown to encode 4CL. In vitro enzyme assays indicated that its preferred substrate is 4-coumarate. Missense mutations in the two bmr2 alleles result in loss of 4CL activity, probably as a result of improper folding as indicated by molecular modeling. Bmr2 is the most highly expressed 4CL in sorghum stems, leaves and roots, both at the seedling stage and in pre-flowering plants, but the products of several paralogs also display 4CL activity and compensate for some of the lost activity. The contribution of the paralogs varies between developmental stages and tissues. Gene expression assays indicated that Bmr2 is under auto-regulatory control, as reduced 4CL activity results in over-expression of the defective gene. Several 4CL paralogs are also up-regulated in response to the mutation.
   enzyme: 4-coumarate--CoA ligase [Oryza sativa], encoded by LOC_Os02g08100.1 (LOC_Os02g08100); evidence: PMID 21807887. Note: 4-Coumarate:coenzyme A ligase (4CL; EC 6.2.1.12) is a key enzyme in the phenylpropanoid metabolic pathways for monolignol and flavonoid biosynthesis. Its function is not completely understood in monocotyledons, which display a different monolignol composition and phenylpropanoid profile. In this study, five members of the 4CL gene family in the rice (Oryza sativa) genome were cloned and analyzed. Suppression of the expression of one of them, Os4CL3, resulted in significant lignin reduction, shorter plant growth, and other morphological changes. The 4CL-suppressed transgenics also displayed decreased panicle fertility, which may be attributed to abnormal anther development as a result of disrupted lignin synthesis. This study demonstrates that the rice 4CLs exhibit different in vitro catalytic properties from those in dicots and that 4CL-mediated metabolism in vivo may play important roles in regulating a broad range of biological events over the course of rice growth and development.
   enzyme: 4-coumarate--CoA ligase [Petroselinum crispum], encoded by 4CL2; evidence: PMID 921295, 3169018, 23644174. Note: There are two 4-coumarate:CoA ligase (4CL) isoenzymes in parsley (Petroselinum crispum, enoded by the 4CL1 and 4CL2 genes. The enzymes are specific for cinnamate and its ring-substituted derivatives. Similar activity has been observed with 4-coumarate and ferulate. The enzymes activity increases greatly upon irradiation of the cells. Near full-length cDNAs corresponding to the two genes have been sequenced and their primary structures were deduced. In order to purify the enzymes, RNA isolated from elicitor-treated cells was translated in vitro, and the products were immunoprecipitated with 4CL-specific antiserum and separated by two-dimensional polyacrylamide-gel electrophoresis. The two isoenzymes, which are nearly identical in their primary structures, are indistinguishable with regard to substrate specificity. The 4CL2 gene has been cloned and expressed in Escherichia coli for multiple projects aimed at the recombinant production of flavonoids [PMID 17468269, 23644174].
   enzyme: 4-coumarate:coenzyme A ligase [Pinus massoniana], encoded by 4CL1. Note: The coumarate:coenzyme A ligase 1 gene, isolated from Pinus massoniana Lamb (Pm4CL1), was functionally characterized using transgenic tobacco (Nicotiana tabacum L.) as a model plant. Results revealed that 4CL1 enzyme activity and lignin content in most antisense Pm4CL1 transgenic tobacco lines were decreased as compared to wild-type. In contrast, in the sense Pm4CL1 transgenic tobacco lines, average 4CL1 enzyme activity and lignin content were increased. These results support the participation of Pm4CL1 in lignin biosynthesis in P. massoniana.
   enzyme: 4-coumarate-CoA ligase [Arabidopsis thaliana], encoded by 4CL1 (AT1G51680), 4CL2 (AT3G21240), 4CL3 (AT1G65060); evidence: PMID 10417722. Note: 4-coumarate coenzyme A ligase is encoded by a gene family of three members, 4CL1, 4CL2 and 4CL3. The 4CL1, 4CL2 and 4CL3 proteins were expressed in E. coli where they were shown to have different substrate specificities. 4CL1 has higher substrate specificity for 4-coumarate and caffeate than ferulate. 4CL2 has higher specificity for caffeate than coumarate, and ferulate is not a substrate of 4CL2. 4CL3 has higher specificity for 4-coumarate than caffeate and ferulate. All three proteins are also able to convert cinnamate, albeit with low efficiency, and none would convert sinapate.
   enzyme: 4-coumarate coenzyme A ligase [Arabidopsis thaliana], encoded by 4CL1 (AT1G51680); evidence: PMID 10417722. Note: 4-coumarate coenzyme A ligase is encoded by a gene family of three members, 4CL1, 4CL2 and 4CL3. The 4CL1, 4CL2 and 4CL3 proteins were expressed in E. coli where they were shown to have different substrate specificities. 4CL1 has higher substrate specificity for 4-coumarate and caffeate than ferulate. 4CL2 has higher specificity for caffeate than coumarate, and ferulate is not a substrate of 4CL2. 4CL3 has higher specificity for 4-coumarate than caffeate and ferulate. All three proteins are also able to convert cinnamate, albeit with low efficiency, and none would convert sinapate.
   enzyme: 4-Coumarate:coenzyme A ligase [Panicum virgatum], encoded by Pavirv00037939m; evidence: PMID 21790609. Note: 4-Coumarate:coenzyme A ligase (4CL) is one of the key enzymes involved in the monolignol biosynthethic pathway. Two homologous 4CL genes, Pv4CL1 and Pv4CL2, were identified in switchgrass (Panicum virgatum) through phylogenetic analysis. Gene expression patterns and enzymatic activity assays suggested that Pv4CL1 is involved in monolignol biosynthesis. Stable transgenic plants were obtained with Pv4CL1 down-regulated. RNA interference of Pv4CL1 reduced extractable 4CL activity by 80%, leading to a reduction in lignin content with decreased guaiacyl unit composition. Altered lignification patterns in the stems of RNAi transgenic plants were observed with phloroglucinol-HCl staining. The transgenic plants also had uncompromised biomass yields. The results supports that Pv4CL1, but not Pv4CL2, is the key 4CL isozyme involved in lignin biosynthesis.
   enzyme: 4-coumarate coenzyme A ligase [Lithospermum erythrorhizon], gene not recorded
   enzyme: 4-coumarate:CoA ligase [Hypericum calycinum], encoded by CNL; activated by K+, Mg2+; located in peroxisome; evidence: PMID 22992510. Note: CNL has cinnamate:CoA ligase activity based on in vitro assays. Though CNL can act on a number of substrates, the level of activity is substantially reduced when compounds other than trans-cinnamate are used in the assay. For example, CoA ligase activity is drops by almost 80% when 4-coumarate is used as the substrate. Transcripts of CNL are up-regulated following treatment with a yeast elicitor and prior to production of the hyperxanthone E phytoalexin suggesting that this enzyme helps to shunt trans-cinnamate towards benzenoid compound biosynthesis, such as hyperxanthone E biosynthesis, and away from phenylpropanoid biosynthesis. The activity of this enzyme depends on Mg2+ and K+. Optimal concentrations for these cations are 2.5 and 100 mM, respectively.
   enzyme: 4-coumarate:CoA ligase [Petunia x hybrida], encoded by CNL; located in peroxisome; evidence: PMID 22649270, 22771854. Note: CNL (CiNnamate:CoA Ligase),also known as AAE (Acyl Activating Enzyme), is believed to perform the first committed step in a benzenoid biosynthetic route in Petunia x hybrida [PMID 22771854, 22649270]. Recombinant His-tagged CNL affinity-purified from E.coli showed activity with 4-coumarate, trans-caffeate, and trans-cinnamate in vitro. But, it had the highest affinity for and highest catalytic activity with trans-cinnamate suggesting that this is the preferred endogenous substrate for this enzyme. CNL/AAE did not show any activity with ferulic acid, benzoic acid, or short, medium, or long-chain fatty acids. Its cinnamate:CoA ligase activity was further supported through experiments performed using a chemically refolded recombinant preparation of CNL derived from a cDNA that gives rise to a shorter protein. Several additional types of evidence support the identity of CNL/AAE as a trans-cinnamate:CoA ligase. First, changes in AAE transcripts levels seem to match those observed for other enzymes participating in the floral volatile benzenoid/phenylpropanoid biosynthetic pathway and CNL/AAE transcripts are similarly expressed at a notably higher level in petal limb tissue. Second, RNAi-based analyses reveal that knocking down CNL/AAE transcript levels compromise the ability of the plants to produce benzenoid compounds downstream of benzoyl-CoA such as phenylethylbenzoate and benzylbenzoate. Finally, CNL/AAE localizes to the peroxisome consistent with the localization of another enzyme in this pathway [PMID 22649270, 22771854, 19659733].
2. L-quinate + (E)-4-coumaroyl-CoA => trans-5-O-(4-coumaroyl)-D-quinate + coenzyme A (EC 2.3.1.133)
   enzyme: hydroxycinnamoyl-CoA quinate hydroxycinnamoyltransferase [Coffea canephora], encoded by HQT. Note: A cDNA clone was islated from tissues of C.caenophora. The cDNA was recombinantly expressed in E.coli and purified on GST tag column. The purified recombinant protein was capable of catalyzing the substrate coumaroyl-CoA to coumaroylquinate. This protein was desginated as HCT and found to be expressed in tissues and excessively in green fruits of coffee.
   enzyme: 4-coumaroyl-CoA:quinate O-(hydroxycinnamoyl)transferase [Arabidopsis thaliana], encoded by AT5G48930
   enzyme: hydroxycinnamoyl-CoA: shikimate/quinate hydroxycinnamoyltransferase [Nicotiana tabacum], encoded by HCT; evidence: PMID 12381722. Note: The enzyme catalyzing the formation of both p-coumaroyl/caffeoyl shikimate and quinate esters, i.e. hydroxycinnamoyl-Coenzyme A shikimate/quinate hydroxylcinnamoyl-transferase (HCT) was partially purified from stems of tobacco and recombinant expressed in E. coli. HCT also was able to catalyze the reverse reaction (thioesterase reaction), i.e. the formation of caffeoyl-CoA and p-coumaroyl-CoA from the corresponding hydroxycinnamoylesters indicating that the enzyme is involved both in upstream and downstream reactions relative from the 3'-hydroxylation of those esters.
3. trans-5-O-(4-coumaroyl)-D-quinate + dioxygen + a reduced [NADPH-hemoprotein reductase] => chlorogenate + H2O + an oxidized [NADPH-hemoprotein reductase] (EC 1.14.14.96)
   enzyme: p-coumaroyl quinate/shikimate 3'-hydroxylase [Coffea canephora], encoded by C3H1. Note: A cDNA clone was isolated from tissues of C. caenophora. The cDNA was recombinantly expressed in E.coli and the protein was purified by GST tag chromatography. The purified recombinant protein was shown to to be a p-coumaroyl quinate/shikimate 3'-hydroxylase. The transcript was expressed in all tissues and a little more fluctuation was observed in small green grains of the coffee berry.
   enzyme: p-coumaroyl shikimate/quinate 3'-hydroxylase [Arabidopsis thaliana], encoded by REF8 (AT2G40890); located in endoplasmic reticulum; evidence: PMID 11967091, 11967092, 11429408. Note: The enzyme activity towards substrate 4-coumarate is low. However, it very actively converts the shikimate and quinate esters of 4-coumarate.
   enzyme: 5-O-(4-coumaroyl)-D-quinate/shikimate 3'-hydroxylase [Daucus carota], gene not recorded; evidence: PMID 2821918. Note: Cell suspension cultures catalyze the formation of trans-5-O-caffeoyl-D-quinate (chlorogenate) from trans-5-O-(4-coumaroyl)-D-quinate. trans-5-O-(4-Coumaroyl)shikimate is converted to about the same extent to trans-5-O-caffeoylshikimate. The reaction is strictly dependent on molecular oxygen and on NADPH as reducing cofactor. Competition experiments as well as induction and inhibition phenomena indicate that there is only one enzyme species which is responsibl for the hydroxylation of the 5-O-(4-coumaric) esters of both D-quinate and shikimate. The activity of this enzyme is greatly increased by in vivo irradiation of the cells with blue/uv light.
   enzyme: p-coumaroyl ester 3'-hydroxylase [Coffea canephora], encoded by CYP98A35; evidence: PMID 17333503. Note: A cDNA clone was isolated from different tissues of C. caenophora plant. The cDNA was recombinantly expressed in yeast and the overexpressed protein in the presence of p-coumaroylshikimate as substrate formed caffeoylshikimate with higher efficiency than the second gene; CYP98A36. It was also able to form caffeoylquinate when incubated with the substrate p-coumaroylquinate, unlike CYP98A36 which did not catalyze this reaction.
4. shikimate + (E)-4-coumaroyl-CoA => trans-5-O-(4-coumaroyl)shikimate + coenzyme A (EC 2.3.1.133)
   enzyme: hydroxycinnamoyl-CoA shikimate/quinate hydroxycinnamoyl transferase [Coffea canephora], encoded by HCT. Note: A cDNA clone was isolated from c.caenophora tissues and the cDNA was recombinantly expressed in E.coli and the protein was shown to be a functional enzyme that catalyzes caffeoyl-CoA and quinic acid or shikimic acid. coffee HCT sequence exhibits 86.9 and 78.3% identity with the tobacco and A. thaliana HCT sequences respectively and also demonstrates that the coffee HCT protein sequence has two conserved sequences, HXXXD and DFGWG, previously identified as key regions in plant acyltransferases
   enzyme: shikimate O-hydroxycinnamoyl transferase [Trifolium pratense], encoded by HCT1b; evidence: PMID 19525325. Note: A cDNA clone was isolated from red clover and the cDNA encoded a protein that shared identity with hydroxycinnamoyl transferases. The cDNA was recombinantly expressed in E.coli and functionally characterized. The enzyme catalyzes the transfers caffeoyl or p-coumaroyl moieties from a coenzyme A-thiolester to shikimate but not malate
   enzyme: hydroxycinnamoyl-CoA: shikimate/quinate hydroxycinnamoyltransferase [Arabidopsis thaliana], encoded by AT5G48930
   enzyme: shikimate O-hydroxycinnamoyltransferase [Trifolium pratense], encoded by HCT1a; evidence: PMID 19525325. Note: A cDNA clone was isolated from red clover and the cDNA encoded a protein that shared identity with hydroxycinnamoyl transferases. The cDNA was recombinantly expressed in E.coli and functionally characterized. The enzyme catalyzes the transfers caffeoyl or p-coumaroyl moieties from a coenzyme A-thiolester to shikimate but not malate.
   enzyme: hydroxycinnamoyl-CoA: shikimate/quinate hydroxycinnamoyltransferase [Nicotiana tabacum], encoded by HCT; evidence: PMID 12381722. Note: The enzyme catalyzing the formation of both p-coumaroyl/caffeoyl shikimate and quinate esters, i.e. hydroxycinnamoyl-Coenzyme A shikimate/quinate hydroxylcinnamoyl-transferase (HCT) was partially purified from stems of tobacco and recombinant expressed in E. coli. HCT also was able to catalyze the reverse reaction (thioesterase reaction), i.e. the formation of caffeoyl-CoA and p-coumaroyl-CoA from the corresponding hydroxycinnamoylesters indicating that the enzyme is involved both in upstream and downstream reactions relative from the 3'-hydroxylation of those esters.
   follows step 1
5. trans-5-O-(4-coumaroyl)shikimate + a reduced [NADPH-hemoprotein reductase] + dioxygen => 5-O-caffeoylshikimate + an oxidized [NADPH-hemoprotein reductase] + H2O (EC 1.14.14.96)
   enzyme: 5-O-(4-coumaroyl)-D-quinate/shikimate 3'-hydroxylase [Daucus carota], gene not recorded; evidence: PMID 2821918. Note: Cell suspension cultures catalyze the formation of trans-5-O-caffeoyl-D-quinate (chlorogenate) from trans-5-O-(4-coumaroyl)-D-quinate. trans-5-O-(4-Coumaroyl)shikimate is converted to about the same extent to trans-5-O-caffeoylshikimate. The reaction is strictly dependent on molecular oxygen and on NADPH as reducing cofactor. Competition experiments as well as induction and inhibition phenomena indicate that there is only one enzyme species which is responsibl for the hydroxylation of the 5-O-(4-coumaric) esters of both D-quinate and shikimate. The activity of this enzyme is greatly increased by in vivo irradiation of the cells with blue/uv light.
   enzyme: p-coumaroyl-CoA 3'-hydroxylase, encoded by POPTR_0006s03180.1; evidence: PMID 18316744, 22160716. Note: Please note that this protein was characterized from the hybrid Populus alba x Populus grandidentata (Taxonomy ID: 228933). p-Coumaroyl-CoA 3-hydroxylase (C3H) is a cytochrome P450-dependent monooxygenase that catalyzes the 3'-hydroxylation of p-coumaroyl shikimate and p-coumaroyl quinate. RNA interference mediated suppression of C3H expression leaded to a significant decrease in total lignin content and shift in lignin monomer composition, favoring the generation of p-hydroxyphenyl units at the expense of guaiacyl units while the proportion of syringyl moieties remained constant. Suppression of C3H also resulted in the accumulation of substantial pools of 1-O-p-coumaroyl-beta-d-glucoside and other phenylpropanoid glycosides, and p-coumaroyl shikimate. These results support the involvement of C3H in the lignin biosynthetic pathway, in particular of C3H3. In addition, Chen et al. showed that C3H3 forms membrane protein complexes with C4H1 and C4H2, and that these proteins were related to the convertion of p-coumaric acid to caffeic acid and p-coumaroyl shikimic acid to caffeoyl shikimic acid. Cinnamic acid 4-hydroxylation was also mediated by the same protein complexes. These results indicated that these membrane protein complexes are involved in monolignol biosynthesis.
   enzyme: p-coumaroyl shikimate/quinate 3'-hydroxylase [Arabidopsis thaliana], encoded by REF8 (AT2G40890); located in endoplasmic reticulum; evidence: PMID 11967091, 11967092, 11429408. Note: The enzyme activity towards substrate 4-coumarate is low. However, it very actively converts the shikimate and quinate esters of 4-coumarate.
   enzyme: p-coumaroyl ester 3'-hydroxylase [Coffea canephora], encoded by CYP98A36; evidence: PMID 17333503. Note: A cDNA clone was isolated from different tissues of C. caenophora plant. The cDNA was recombinantly expressed in yeast and the overexpressed protein in the presence of p-coumaroylshikimate as substrate formed caffeoylshikimate with lower efficiency than the gene; CYP98A35. It was also not able to form caffeoylquinate when incubated with the substrate p-coumaroylquinate, unlike CYP98A35 which did catalyze this reaction.
   enzyme: p-coumaroyl ester3'-hydroxylase [Coffea canephora], encoded by CYP98A35; evidence: PMID 17333503. Note: A cDNA clone was isolated from different tissues of C. caenophora plant. The cDNA was recombinantly expressed in yeast and the overexpressed protein in the presence of p-coumaroylshikimate as substrate formed caffeoylshikimate with higher efficiency than the second gene; CYP98A36. It was also able to form caffeoylquinate when incubated with the substrate p-coumaroylquinate, unlike CYP98A36 which did not catalyze this reaction.

Genes (19): LE4CL-1, 4CL5, Sb04g005210, LOC_Os02g08100.1, 4CL2, 4CL1, Pavirv00037939m, 4CL3, CNL, HQT, AT5G48930, HCT, C3H1, REF8, CYP98A35, HCT1b, HCT1a, POPTR_0006s03180, CYP98A36

Pathway name: chlorogenic acid biosynthesis II

Identifier: PWY-6040
Pathway class: Cinnamate Biosynthesis
References: PMID 2821918

Summary:
Chlorogenic acid 5-O-caffeoyl-D-quinic acid of the most widespread hydroxycinnamic acid derivatives in the plant kingdom. Their physiological roles include defense, disease resistance and role in growth regulation [PMID 2821918]. The reaction is strictly dependent on molecular oxygen and on NADPH as reducing cofactor. only one enzyme species which is responsible for the hydroxylation of the 5-O-(4-coumaric) esters of both D-quinate and shikimate. The activity of this enzyme is greatly increased by in vivo irradiation of the cells with blue/uv light. Biosynthesis of the predominant caffeic acid conjugates in carrot Daucus carota cells occurs via the corresponding 4-coumaric acid esters. Thus, in this system, 5-O-(4-coumaroyl)-D-quinate can be seen as the final intermediate in the chlorogenic acid pathway.
